Drug: Aztreonam and avibactam
KEGG drug D12889
Also called: Emblaveo (TN)

Properties:
Component: Aztreonam, Avibactam sodium

Efficacy:
Antibacterial, Cell wall biosynthesis inhibitor

Classification:
Anatomical Therapeutic Chemical (ATC) classification > J ANTIINFECTIVES FOR SYSTEMIC USE > J01 ANTIBACTERIALS FOR SYSTEMIC USE > J01D OTHER BETA-LACTAM ANTIBACTERIALS > J01DF Monobactams > J01DF51 Aztreonam and beta-lactamase inhibitor
USP drug classification > Antibacterials > Antibacterials, Other > Aztreonam/ Avibactam
Antimicrobials > Antibacterials > Cell wall biosynthesis inhibitor, beta-lactam > Monobactam
New drug approvals in Europe [br08329.html] > European public assessment reports (EPAR) authorised medicine

Comment:
ATC code: J01DF51
Product: D12889<US>

Cross-references:
PubChem: 497621302
